A compound

Properties
  Formula: C16H14O6
  Exact mass: 302.0790
  Mol weight: 302.28

Reactions
  6-Deoxydihydrokalafungin + Oxygen <=> this compound + H2O (R06696)
  this compound <=> Medermycin (R06698)
  this compound + NADH + H+ <=> Dihydrokalafungin dihydroquinone form + NAD+ (R09312)
  6-Deoxydihydrokalafungin + Reduced FMN + Oxygen <=> this compound + FMN + H2O (R09314, EC 1.14.14.-)

Pathways
  Biosynthesis of type II polyketide products (map01057)
  Metabolic pathways (map01100)
  Biosynthesis of secondary metabolites (map01110)

Modules
  Dihydrokalafungin biosynthesis, octaketide => this compound (M00779)

Classification
  Lipids > PK  Polyketides > PK13 Aromatic polyketides > PK1303 Benzoisochromanquinones

Name of this compound: Dihydrokalafungin
KEGG compound C12436
Also called: DHK

Cross-references
  PubChem: 582826
  ChEBI: 31491
  J-GLOBAL: J138.423F
